One subsystem of iECUMN_1333, a genome-scale metabolic model of Escherichia coli UMN026: 2 reactions and 6 genes.

- 1' Phosphoethanolamin lipidIVa [periplasm] → Periplasmic lipid A binding protein [periplasm] + 1' Phosphoethanolamin lipidIVa [extracellular space]. Phosphoethanolamine lipid IVa transport via vector periplasm to extracellular, encoded by imp [ECUMN_0056] and rlpB [ECUMN_0735].
- Periplasmic lipid A binding protein + 1' Phosphoethanolamin lipidIVa → 1' Phosphoethanolamin lipidIVa in the periplasm. Phosphoethanolamine lipid IVa transport via vector periplasm to extracellular, encoded by (lptB [ECUMN_3681] and yjgP [ECUMN_4793] and yjgQ [ECUMN_4794]) or (lptB [ECUMN_3681] and yjgP [ECUMN_4793] and yjgQ [ECUMN_4794] and yrbK [ECUMN_3679]).

Subsystem: Lipopolysaccharide Biosynthesis Recycling